Curated chemical-gene interactions, Comparative Toxicogenomics Database
Organism: Rattus norvegicus

The compound results in increased expression of protein:
- Adrb1, Adrb2, Adrb3 (PMID 18703049)
- Cpt1a, Usf2 (PMID 19233164)
- Gja1 (PMID 20215810)
- Prdx3 (PMID 30310171)

The compound results in increased expression of mRNA:
- Ccn2, Col1a1, Tgfb1 (PMID 22888001)
- Adrb1 (PMID 22165287)
- Atp2a2 (PMID 16162791)
- Rps6kb1 (PMID 28099878)

The compound results in decreased expression of protein:
- Foxo3, Nos3 (PMID 18703049)
- Cpt1b (PMID 19233164)
- Myc (PMID 21472269)
- Nppb (PMID 11181074)
- Ppp3ca (PMID 30310171)

The compound results in decreased expression of mRNA:
- Nppa, Nppb, Thbs1, Thbs4 (PMID 20353484)
- Ren (PMID 8203557)

The compound binds to protein:
- Adrb1, Adrb2 (PMID 9593075)

The compound results in increased phosphorylation of protein:
- Akt1 (PMID 18703049)
- Nfatc4 (PMID 21472269)

The compound results in decreased methylation of promoter:
- Adrb1 (PMID 22165287)

The compound results in decreased phosphorylation of protein:
- Gata4 (PMID 21472269)

The compound affects the localization of protein:
- Gja1 (PMID 17445419)

Interactions in context:
- the compound binds to and results in increased activity of ADRB1 protein (PMID 20590644)
- the compound inhibits the reaction [Isoproterenol results in decreased expression of ADRB1 mRNA] (PMID 1312942)
- the compound inhibits the reaction [Streptozocin results in decreased expression of ADRB1 protein] (PMID 18703049)
- the compound promotes the reaction [Streptozocin results in increased expression of ADRB2 protein] (PMID 18703049)
- the compound promotes the reaction [Streptozocin results in increased expression of ADRB3 protein] (PMID 18703049)
- the compound inhibits the reaction [Isoproterenol results in increased expression of BCL2L1 protein] (PMID 12738230)
- the compound inhibits the reaction [MEF2A protein binds to CPT1B promoter] (PMID 19233164)
- the compound inhibits the reaction [PPARGC1A protein binds to CPT1B promoter] (PMID 19233164)
- the compound inhibits the reaction [[[PPARGC1A protein results in increased expression of MEF2A mRNA] co-treated with [PPARGC1A protein results in increased expression of PPARA mRNA]] results in increased expression of CPT1B protein] (PMID 19233164)
- the compound inhibits the reaction [Norepinephrine results in increased expression of EDN1 mRNA] (PMID 11435416)
- the compound inhibits the reaction [Dobutamine results in increased activity of [JUN protein binds to JUND protein binds to FOS protein]] (PMID 15179140)
- the compound inhibits the reaction [Norepinephrine results in increased activity of G6PD protein] (PMID 1378361)
- [Isoproterenol co-treated with the compound] results in increased expression of GJA1 protein (PMID 20215810)
- the compound inhibits the reaction [Dobutamine results in increased expression of HMOX1 mRNA] (PMID 15179140)
- the compound inhibits the reaction [Dobutamine results in increased expression of HMOX1 protein] (PMID 15179140)
- the compound inhibits the reaction [Xamoterol results in increased expression of HMOX1 protein] (PMID 15179140)
- the compound inhibits the reaction [Norepinephrine results in increased expression of IL6 mRNA] (PMID 11406463, 12619890)
- the compound inhibits the reaction [Norepinephrine results in increased expression of MMP2 mRNA] (PMID 15326086)
- the compound promotes the reaction [Phenylephrine results in increased expression of MYH7 mRNA] (PMID 17592507)
- the compound inhibits the reaction [[Ramipril co-treated with Sodium Chloride deficiency] results in increased expression of NOS1 protein] (PMID 11832429)
- the compound inhibits the reaction [Ramipril promotes the reaction [Sodium Chloride deficiency results in increased expression of NOS1 mRNA]] (PMID 11832429)
- the compound inhibits the reaction [Sodium Chloride deficiency results in increased expression of NOS1 mRNA] (PMID 11832429)
- the compound inhibits the reaction [Streptozocin results in increased expression of NOS2 protein] (PMID 18703049)
- the compound promotes the reaction [Phenylephrine results in increased expression of NPPA mRNA] (PMID 17592507)
- the compound inhibits the reaction [Isoproterenol results in increased expression of PENK mRNA] (PMID 1363325)
- the compound promotes the reaction [USF2 protein binds to PPARGC1A protein] (PMID 19233164)
- the compound inhibits the reaction [Isoflurane results in increased expression of PTGS2 mRNA] (PMID 21615343)
- the compound inhibits the reaction [Oxygen deficiency results in increased expression of PTGS2 mRNA] (PMID 21615343)
- the compound inhibits the reaction [Norepinephrine results in increased expression of TIMP2 mRNA] (PMID 15326086)
- the compound inhibits the reaction [Dopamine inhibits the reaction [lipopolysaccharide, E. coli O26-B6 results in increased secretion of TNF protein]] (PMID 15081246)

Effects on cell and tissue processes:
- the compound results in decreased activation of protein kinase B activity, in Myocardium (PMID 30310171)
- the compound results in decreased cellular metabolic process, in Hepatocytes, Cells, Cultured (PMID 35575346)
- the compound affects heart contraction, in Myocytes, Cardiac, Cells, Cultured (PMID 28099878)
- the compound results in decreased histamine biosynthetic process, in Myocardium (PMID 30310171)
- the compound affects inhibitory postsynaptic potential, in Periaqueductal Gray (PMID 18262504)
- the compound inhibits the reaction [Labetalol affects inhibitory postsynaptic potential], in Periaqueductal Gray (PMID 18262504)
- the compound inhibits the reaction [[NADP co-treated with adenosine diphosphate-ferric chelate] results in increased membrane lipid catabolic process], in Microsomes, Liver (PMID 7767939)
- [Felodipine co-treated with the compound] results in decreased regulation of blood pressure, in Blood Vessels (PMID 2931282)
- the compound inhibits the reaction [Epinephrine results in increased regulation of blood pressure], in Cardiovascular System (PMID 7318322)
- the compound results in decreased regulation of blood pressure, in Cardiovascular System (PMID 9055195)
- [Dimethoate results in increased xenobiotic metabolic process] which results in increased metabolism of the compound, in Plasma (PMID 25967365)

Compound: Metoprolol (MeSH D008790)
